# dnaB-dnaC complex
Organism: Escherichia coli K-12
Complex Portal accession: CPX-1934
Assembly: Heterododecamer

After the formation of a DNA bubble, two dnaB helicase hexamers are recruited and loaded onto each of the separated single-stranded DNA strands as dnaB-dnaC complexes. Binding of the helicase loader dnaC inhibits the ATPase and helicase activities of dnaB. dnaC needs to be displaced by the binding of primase dnaG to dnaB before dnaB can initiate its helicase function. Upon binding DNA, dnaC hydrolyzes ATP, allowing dnaB to isomerize into a topologically closed, pre-translocation state competent to bind primase

Properties: Forms a topologically open, three-tiered toroid. One N-terminal domain (NTD) of dnaC interacts with both the linker helix of a dnaB molecule and the C-terminal domain (CTD) of the adjacent dnaB molecule by forming a three α-helix bundle, which fixes the relative orientation of the two adjacent dnaB CTDs. dnaC remodels dnaB to produce a cleft in the helicase ring for DNA passage. dnaB possesses autoregulatory elements that control helicase loading and unwinding

Gene Ontology: single-stranded DNA binding (GO:0003697); DnaB-DnaC complex (GO:1990100); ATP binding (GO:0005524); DNA replication initiation (GO:0006270); ATPase activity (GO:0016887)

Components:
dnaB (Replicative DNA helicase DnaB, UniProt P0ACB0), 6 copies
dnaC (Replicative helicase loader DnaC, UniProt P0AEF0), 6 copies

PDB structures: 6KZA, 6QEL, 6QEM
EMDB maps: EMD-2321, EMD-4537, EMD-4538
Evidence: physical interaction evidence used in manual assertion (ECO:0000353); intact:EBI-6504940
References: PMID 21856207, PMID 30797687